Multiprotein complex (mRNA turnover)

Organism: Homo sapiens

Subunits:
Cold shock domain-containing protein E1 (CSDE1, UniProt O75534). RNA-binding protein. Required for internal initiation of translation of human rhinovirus RNA. May be involved in translationally coupled mRNA turnover. Implicated with other RNA-binding proteins in the cytoplasmic deadenylation/translational and decay interplay of the FOS mRNA mediated by the major coding-region determinant of instability (mCRD) domain.
Heterogeneous nuclear ribonucleoprotein D0 (HNRNPD, UniProt Q14103). Binds with high affinity to RNA molecules that contain AU-rich elements (AREs) found within the 3'-UTR of many proto-oncogenes and cytokine mRNAs. Also binds to double- and single-stranded DNA sequences in a specific manner and functions a transcription factor. Each of the RNA-binding domains specifically can bind solely to a single-stranded non-monotonous 5'-UUAG-3' sequence and also weaker to the single-stranded 5'-TTAGGG-3' telomeric DNA repeat. Binds RNA oligonucleotides with 5'-UUAGGG-3' repeats more tightly than the telomeric single-stranded DNA 5'-TTAGGG-3' repeats. Binding of RRM1 to DNA inhibits the formation of DNA quadruplex structure which may play a role in telomere elongation. May be involved in translationally coupled mRNA turnover. Implicated with other RNA-binding proteins in the cytoplasmic deadenylation/translational and decay interplay of the FOS mRNA mediated by the major coding-region determinant of instability (mCRD) domain. May play a role in the regulation of the rhythmic expression of circadian clock core genes. Directly binds to the 3'UTR of CRY1 mRNA and induces CRY1 rhythmic translation. May also be involved in the regulation of PER2 translation.
Polyadenylate-binding protein 1 (PABPC1, UniProt P11940). Binds the poly(A) tail of mRNA, including that of its own transcript. May be involved in cytoplasmic regulatory processes of mRNA metabolism such as pre-mRNA splicing. Its function in translational initiation regulation can either be enhanced by PAIP1 or repressed by PAIP2. Can probably bind to cytoplasmic RNA sequences other than poly(A) in vivo. Involved in translationally coupled mRNA turnover. Implicated with other RNA-binding proteins in the cytoplasmic deadenylation/translational and decay interplay of the FOS mRNA mediated by the major coding-region determinant of instability (mCRD) domain. Involved in regulation of nonsense-mediated decay (NMD) of mRNAs containing premature stop codons; for the recognition of premature termination codons (PTC) and initiation of NMD a competitive interaction between UPF1 and PABPC1 with the ribosome-bound release factors is proposed.
Polyadenylate-binding protein-interacting protein 1 (PAIP1, UniProt Q9H074). Acts as a coactivator in the regulation of translation initiation of poly(A)-containing mRNAs. Its stimulatory activity on translation is mediated via its action on PABPC1. Competes with PAIP2 for binding to PABPC1. Its association with EIF4A and PABPC1 may potentiate contacts between mRNA termini. May also be involved in translationally coupled mRNA turnover. Implicated with other RNA-binding proteins in the cytoplasmic deadenylation/translational and decay interplay of the FOS mRNA mediated by the major coding-region determinant of instability (mCRD) domain.
Heterogeneous nuclear ribonucleoprotein Q (SYNCRIP, UniProt O60506). Heterogenous nuclear ribonucleoprotein (hnRNP) implicated in mRNA processing mechanisms. Component of the CRD-mediated complex that promotes MYC mRNA stability. Isoform 1, isoform 2 and isoform 3 are associated in vitro with pre-mRNA, splicing intermediates and mature mRNA protein complexes. Isoform 1 binds to apoB mRNA AU-rich sequences. Isoform 1 is part of the APOB mRNA editosome complex and may modulate the postranscriptional C to U RNA-editing of the APOB mRNA through either by binding to A1CF (APOBEC1 complementation factor), to APOBEC1 or to RNA itself. May be involved in translationally coupled mRNA turnover. Implicated with other RNA-binding proteins in the cytoplasmic deadenylation/translational and decay interplay of the FOS mRNA mediated by the major coding-region determinant of instability (mCRD) domain. Interacts in vitro preferentially with poly(A) and poly(U) RNA sequences. Isoform 3 may be involved in cytoplasmic vesicle-based mRNA transport through interaction with synaptotagmins. Component of the GAIT (gamma interferon-activated inhibitor of translation) complex which mediates interferon-gamma-induced transcript-selective translation inhibition in inflammation processes. Upon interferon-gamma activation assembles into the GAIT complex which binds to stem loop-containing GAIT elements in the 3'-UTR of diverse inflammatory mRNAs (such as ceruplasmin) and suppresses their translation; seems not to be essential for GAIT complex function.